Type: protein
Organism: Homo sapiens

Curated causal relations that act on it:
MAP2K1 (Dual specificity mitogen-activated protein kinase kinase 1) down-regulates the activity of [this protein] by phosphorylation.
  Evidence (PMID 30496175; Homo sapiens): Mek1 phosphorylation of Ndt80 therefore provides an elegant way for cells to know when it is safe to enter the first meiotic division. These observations suggest that phosphorylation of the DBD by Mek1 prevents Ndt80 from binding to MSEs and explains how Mek1 phosphorylation can inhibit Ndt80 activity.

Regulated entity: MYRF
Identifier: Q9Y2G1
Protein name: Myelin regulatory factor